Organism: Pseudomonas aeruginosa PAO1
Source: PAMDB

Proteins:
Glucose-6-phosphate isomerase (pgi, PA4732); Bifunctional protein glmU (glmU, PA5552); Glucosamine--fructose-6-phosphate aminotransferase [isomerizing] (glmS, PA5549)

Metabolites:
Hydrogen ion; coenzyme A; diphosphate; acetyl-CoA; L-glutamate; L-Glutamine; β-D-glucose 6-phosphate; β-D-fructofuranose 6-phosphate; UDP-N-acetyl-α-D-glucosamine; D-glucosamine 1-phosphate; N-acetyl-α-D-glucosamine 1-phosphate; UTP

Pathway: UDP- N -acetyl-D-glucosamine biosynthesis I (UDPNAGSYN-PWY)